Automatic matches of the figure's words to Homo sapiens gene names (unchecked): ATM, ATR, C1QC, C1R, C1S, C1QA, C1QB, NR4A3

Caption: Hyperploid pathway as a salvage survival strategy after moderate to high but not extreme concentration of platinum treatment (i.e. 20–100 uM). After platinum treatment, the activation of the G2-M cell cycle checkpoint led to the initial arrest of tumor cells at the G2-phase for DNA damage repair. Under the traditional regeneration pathway, tumor cells that did not perform sufficient DNA damage repair would undergo cell death such as by apoptosis or necrosis whereas others that achieved higher level of repair would eventually emerge from the G2 arrest and progress through mitosis to produce viable daughter cells. These normal progenies would predominantly contribute to the regeneration of the tumor cell line. However, an alternate salvage survival pathway was observed in which some of the initially G2-arrested tumor cells with residual DNA damage burden could avoid apoptotic cell death and aberrantly progress through mitosis at an intermediate to late time point. The perilous entry into mitosis while carrying residual DNA damage led mostly to mitotic catastrophe cell death. But there were occasional tumor cells that managed to exit mitosis via mitotic slippage and thereby avoided mitotic death. Following mitotic slippage, subsequent less-defined processes thought to result in the duplication of the genome led these cells to a hyperploid state. Although these de novo generated hyperploid tumor cells may continue to persist in this state, some may die while a substantial fraction would undergo mitosis. The chance for successful mitotic completion depended critically on the initial platinum treatment concentration and only those that were derived from the lowest treatment concentration could produce viable progenies. It remains to be further explored whether and how these unique progenies would contribute to the diversity of the regenerating tumor cell line.
Paper: Avoidance of apoptotic death via a hyperploid salvage survival pathway after platinum treatment in high grade serous carcinoma cell line models. Tony Yeung, et al. Oncotarget. 2019 Nov 19;10(62):6691-6712. PMC6877103, Figure 7
Pathway figure: Avoidance of apoptotic death via a hyperploid salvage survival pathway after platinum treatment in high grade serous carcinoma cell line models
